# DIP2A
Organism: Homo sapiens
Identifier: Q14689
Protein name: Disco-interacting protein 2 homolog A

Regulation collected from pathway and interaction resources:
- FSTL1 (Follistatin-related protein 1) activates DIP2A [ICELLNET, IntAct, Lit-BM-17, SIGNOR, connectomeDB2020; PMID 20054002, 20860622]
- MYC (Myc proto-oncogene protein) inhibits DIP2A [SPIKE; PMID 17093053]
- Binding partners, no direction known: DAB2 [HPRD, SPIKE; PMID 11812785, 16713569]

Intercellular roles and location: cell surface, intracellular, plasma membrane, receptor, transmembrane